INTS6: innate immunity interactions
Curated in InnateDB. Organism: Homo sapiens.

- BMI1 physically associates with INTS6 (physical association). coimmunoprecipitation, epithelial cell, prostate gland, PMID 24457600